Organism: Helicobacter acinonychis (strain Sheeba)

Sub-pathway: 7,8-dihydroneopterin triphosphate from GTP
Step 1 of 1: GTP cyclohydrolase 1, gene folE (Hac_1087), UniProt Q17WX5, EC 3.5.4.16
  GTP + H2O = 7,8-dihydroneopterin 3'-triphosphate + formate + H(+) [RHEA:17473]
  Evidence for the pathway: by sequence model

Pathway: 7,8-dihydroneopterin triphosphate biosynthesis (cofactor biosynthesis) in Helicobacter acinonychis (strain Sheeba).
